Pathway figure: LINC01189-miR-586-ZEB1 feedback loop regulates breast cancer progression through Wnt/Beta-catenin signaling pathway
Paper: LINC01189-miR-586-ZEB1 feedback loop regulates breast cancer progression through Wnt/β-catenin signaling pathway. Di Zhang, et al. Mol Ther Nucleic Acids. 2021 Sep 3;25:455-467. PMC8408558, F8
Possible Homo sapiens genes, matched automatically to the figure's text: GSK3B, CTNNB1, LRP6, ZEB1, SFRP1, DKK3, DKK2, MIR586, LINC01189, TCF4

Caption: Schematic illustration of miR-586-ZEB1 feedback loop in regulating Wnt/β-catenin signaling during breast cancer progression
